OptFlux repository model iBif452: nickel/Exchange
Organism: an organism that the file does not name
1 reaction.

Boundary reactions, boundary, both ways: nickel.